A new branch of TLR3 signaling
A TRIF-INDEPENDENT BRANCH OF TLR3 SIGNALING. Michifumi Yamashita, et al. J Immunol. ;188(6):2825-2833. PMC3386560, F8

A new branch of TLR3 signaling. The Src-dependent branch of TLR3 signaling pathway is distinct from the gene induction branch. DsRNA-stimulated dimerization of TLR3 leads to Src recruitment, its auto-phosphorylation leading to transient functional activation, followed by sequestration in the lipid rafts as an inactive pool, causing inhibition of cell migration, proliferation and adhesion.
